Drug: Senaparib (INN)
KEGG drug D13232

Properties:
- Formula: C24H20F2N6O3
- Exact mass: 478.1565
- Mol weight: 478.45

Efficacy:
- Antineoplastic, PARP inhibitor

Targets:
- PARP1
- PARP2

Pathways of the targets:
- Base excision repair (hsa03410)
- NF-kappa B signaling pathway (hsa04064)
- Apoptosis (hsa04210)
- Necroptosis (hsa04217)

Class:
- Antineoplastic
- DG02942  PARP inhibitor

Classification:
- Anatomical Therapeutic Chemical (ATC) classification > L ANTINEOPLASTIC AND IMMUNOMODULATING AGENTS > L01 ANTINEOPLASTIC AGENTS > L01X OTHER ANTINEOPLASTIC AGENTS > L01XK Poly (ADP-ribose) polymerase (PARP) inhibitors > L01XK07 Senaparib
- Drug groups > Antineoplastic > DG02942  PARP inhibitor
- Target-based classification of drugs > Enzymes > Transferases (EC2) > Pentosyltransferases > PARP1
- Target-based classification of drugs > Enzymes > Transferases (EC2) > Pentosyltransferases > PARP2

Comment:
- ATC code: L01XK07

Cross-references:
- CAS: 1401682-78-7
- PubChem: 523033183
